Regulon: SMK1 regulon
Organism: Saccharomyces cerevisiae S288c
Source: YEASTRACT+
Targets: 114 genes: 0 with DNA binding evidence, 114 with expression evidence, 0 with both
Sign: positive means that the factor raises the gene's expression
Systematic name: YPR054W
Product: mitogen-activated protein kinase SMK1

Microarray analysis - WT vs TF Deletion (indirect evidence; Reimand 2010, PMID 20385592). Strain BY4741; S288C; R1158. Condition: Standard YPD conditions Dataset ewxtracted from The Longhorn Array Database (LAD). Transcription factor gene deletion. Genes positively regulated (73):
YBR089W, OPY1, CKS1, GPX2, TSC10, HEM3, PCL2, SNU23, ARP2, BMH2, HMO1, NPL3, SMB1, VHR2, YER152C, GRX4, YFL068W, YFR006W, GSC2, YGR079W, PEX21, HSE1, ARG4, YIL058W, DOT5,
YJR020W, BNA1, MOG1, NNF1, BAT2, TGL1, DGR2, TTI1, MET14, MLO50, ICT1, YLR101C, YLR108C, YLR179C, YLR269C, YLR282C, CAR2, MRPL4, YOX1, YIM1, CLN1, DSK2, YRF1-6, RFA2, TOS6,
PCL1, PSD1, DMA2, RHO2, MCH4, CSI2, CDC21, HIS3, SCP1, ALD4, YRF1-7, SVS1, ALD6, SWI1, SMK1, SCD6, CTF4, MET16, CSA1, PZF1, AQY1, ARR1, ETR1

Microarray analysis - WT vs TF Deletion (indirect evidence; Reimand 2010, PMID 20385592). Strain BY4741; S288C; R1158. Condition: Standard YPD conditions Dataset ewxtracted from The Longhorn Array Database (LAD). Transcription factor gene deletion. Genes negatively regulated (41):
AAG1, ATG22, HSP30, CYK3, STP4, BSC1, PST1, YDR222W, YDR344C, KRE29, ZRT1, OLE1, TPO2, YGR139W, RIE1, NRE1, YJL017W, SFK1, HSP104, YLR297W, YLR374C, STP3, INA1, MSS1, RCH1,
YMR103C, YPK2, GAT2, NDE1, YMR181C, ARE2, SOL1, YNR066C, IZH4, HRK1, FRE3, FRE5, MMT2, CIP1, YRO2, NET1
